MNXR163717: KDO2-lipid-A-1-(2-aminoethyl phosphate) hydrolase

Reaction: H(+) + 3-deoxy-D-manno-octulosonate + 1-PEtN-KDO-lipid A = 1-PEtN-KDO2-lipid A + H2O
Mass and charge balanced.
Compounds:
- H(+) (MNXM1; mnx:PROTON), H, charge 1, SMILES [H+]
- 3-deoxy-D-manno-octulosonate (MNXM734869; chebi:16064), C8H13O8, charge -1, SMILES O=C([O-])C(=O)C[C@@H](O)[C@@H](O)[C@H](O)[C@H](O)CO
- 1-PEtN-KDO-lipid A (MNXM814717; keggC:C21996), C122H231N3O32P2, charge 0, SMILES CCCCCCCCCCCCCCCCCC(=O)O[C@H](CCCCCCCCCCCCCCC)CC(=O)N[C@H]1[C@H](OC[C@H]2O[C@H](OP(=O)(O)OCCN)[C@H](NC(=O)C[C@H](O)CCCCCCCCCCCCCCC)[C@@H](OC(=O)C[C@H](O)CCCCCCCCCCCCC)[C@@H]2O)O[C@H](CO[C@]2(C(=O)O)C[C@@H](O)[C@@H](O)[C@@H]([C@H](O)CO)O2)[C@@H](OP(=O)(O)O)[C@@H]1OC(=O)C[C@@H](CCCCCCCCCCCCC)OC(=O)CCCCCCCCCCCCC
- 1-PEtN-KDO2-lipid A (MNXM814716; keggC:C21995), C130H243N3O39P2, charge 0, SMILES CCCCCCCCCCCCCCCCCC(=O)O[C@H](CCCCCCCCCCCCCCC)CC(=O)N[C@H]1[C@H](OC[C@H]2O[C@H](OP(=O)(O)OCCN)[C@H](NC(=O)C[C@H](O)CCCCCCCCCCCCCCC)[C@@H](OC(=O)C[C@H](O)CCCCCCCCCCCCC)[C@@H]2O)O[C@H](CO[C@]2(C(=O)O)C[C@@H](O[C@]3(C(=O)O)C[C@@H](O)[C@@H](O)[C@@H]([C@H](O)CO)O3)[C@@H](O)[C@@H]([C@H](O)CO)O2)[C@@H](OP(=O)(O)O)[C@@H]1OC(=O)C[C@@H](CCCCCCCCCCCCC)OC(=O)CCCCCCCCCCCCC
- H2O (WATER; mnx:WATER), H2O, charge 0, SMILES [H]O[H]
EC numbers: 3.2.1.144 (3-deoxyoctulosonase)

The same reaction in each source database:
- KEGG R12219 (KDO2-lipid-A-1-(2-aminoethyl phosphate) hydrolase): 1-PEtN-KDO2-lipid A + H2O <=> 1-PEtN-KDO-lipid A + 3-Deoxy-D-manno-octulosonate
